ATP6V0E1 (Homo sapiens): relations recorded in Comparative Toxicogenomics Database
Pathway Commons computed the links between genes from records about chemicals. Many just mean that two genes share a chemical or a treatment in the cited papers.

ATP6V0E1 has its expression controlled by PSME4 [PMID 32368861].
ATP6V0E1 is affected by 2,3,7,8-tetrachlorodibenzodioxine [PMID 20106945, 21215274, 21632981, 23152189, 33387578]; 2-methylcholine [PMID 21179406]; Delta(9)-tetrahydrocannabinol [PMID 32103029]; Enterolactone [PMID 19167446]; N-methyl-4-phenylpyridinium [PMID 24810058]; Selenium [PMID 19244175]; Vincristine [PMID 23649840]; acrylamide [PMID 32763439]; all-trans-retinoic acid [PMID 33167477]; antimycin A [PMID 33512557]; benzo[a]pyrene [PMID 27901495]; bortezomib [PMID 20977926]; carbamazepine [PMID 25979313]; chloropicrin [PMID 26352163]; cobalt dichloride [PMID 19376846]; copper(II) sulfate [PMID 19549813]; coumestrol [PMID 19167446]; deguelin [PMID 33512557]; dicrotophos [PMID 28302478]; doxorubicin [PMID 16579640, 29803840]; formaldehyde [PMID 23649840]; isobutanol [PMID 29432896]; perfluorohexanesulfonic acid [PMID 25812627]; perfluorooctane-1-sulfonic acid [PMID 25812627]; poly(amido amine) [PMID 19643170].
ATP6V0E1 is affected by polychlorobiphenyl [PMID 21334430]; rotenone [PMID 32368861, 33512557]; sarin [PMID 19522546]; sodium arsenite [PMID 29361514, 34032870]; tunicamycin [PMID 22378314]; valproic acid [PMID 19101580, 23179753, 25192806, 25979313, 27188386, 28001369].